Organism: Homo sapiens
Source: UniProt family, family

Members (20):
1. ST3GAL1, ST3GAL2, ST3GAL3, ST3GAL4, ST3GAL5, ST3GAL6, ST6GAL1, ST6GAL2, ST6GALNAC1, ST6GALNAC2, ST6GALNAC3, ST6GALNAC4, ST6GALNAC5, ST6GALNAC6, ST8SIA1, ST8SIA2, ST8SIA3, ST8SIA4, ST8SIA5, ST8SIA6

Category: Glycosyltransferase 29